Curated chemical-gene interactions, Comparative Toxicogenomics Database
Organism: Homo sapiens

The compound results in increased expression of protein:
- SPP1 (PMID 19026636)

Interactions in context:
- the compound affects the reaction [EEF1A1 protein binds to SPP1 5' UTR] (PMID 19026636)

Compound: swinholide A (MeSH C086235)
